ENO1 (SGD:S000003486)
GO-CAM causal activity model. Organism: Saccharomyces cerevisiae S288C.

Annotated activities:
- ENO1 has melatonin binding [direct assay: PMID 31708896]
- ENO1 acts in glycolytic process [mutant phenotype: PMID 6282834]
- ENO1 acts in regulation of vacuole fusion, non-autophagic [direct assay: PMID 16565073]
- ENO1 has phosphopyruvate hydratase activity [mutant phenotype: PMID 6282834]
Other statements:
- ENO1 (located in cytoplasm) [high throughput direct assay: PMID 11914276]
- ENO1 (located in cytosol) [high throughput direct assay: PMID 26928762]
- ENO1 (located in fungal-type vacuole) [direct assay: PMID 16565073]
- ENO1 (located in mitochondrion) [direct assay: PMID 16962558]
- ENO1 (located in plasma membrane) [high throughput direct assay: PMID 16622836]
- ENO1 (part of phosphopyruvate hydratase complex) [direct assay: PMID 6282834]